2 reactions in ModelSEED biochemistry, ordered through shared intermediates.

1. 2 NADH + 2 NADPH + Acetyl-CoA + 4 H+ + Malonyl-CoA <=> 2 NAD + 2 NADP + CoA + CO2 + Fatty-Acyl-CoA
  fatty-acyl-CoA synthase, rxn19694; EC 2.3.1.86
2. 2 NADPH + Acetyl-CoA + 4 H+ + Malonyl-CoA <=> 2 NADP + CoA + CO2 + Long-Chain-Acyl-CoAs
  unnamed reaction, rxn46599

These steps belong to the MetaCyc pathway fatty acids biosynthesis (yeast).
Classes: Fatty Acid Biosynthesis; Fatty Acid and Lipid Biosynthesis